Curated chemical-gene interactions, Comparative Toxicogenomics Database
Organism: Canis lupus familiaris

Effects on cell and tissue processes:
- the compound results in decreased regulation of blood pressure, in Cardiovascular System (PMID 3304729, 8851490)
- Haloperidol inhibits the reaction [the compound results in decreased regulation of blood pressure], in Cardiovascular System (PMID 3304729)
- Phentolamine inhibits the reaction [the compound results in decreased regulation of blood pressure], in Cardiovascular System (PMID 3304729)
- the compound results in increased regulation of heart rate, in Cardiovascular System (PMID 3304729, 8851490)
- Haloperidol inhibits the reaction [the compound results in increased regulation of heart rate], in Cardiovascular System (PMID 3304729)
- Phentolamine inhibits the reaction [the compound results in increased regulation of heart rate], in Cardiovascular System (PMID 3304729)

Compound: Apomorphine (MeSH D001058)
